# (Gal)2 (GlcNAc)4 (LFuc)1 (Man)3 (Neu5Ac)2
KEGG glycan G11975

Properties
* Mass: 2370.2
* Composition: (Gal)2 (GlcNAc)4 (LFuc)1 (Man)3 (Neu5Ac)2

Cross-references
* CCSD
* GlyTouCan: G64501OO
* JCGGDB: JCGG-STR015773
